cruentaren A
Bos taurus, Comparative Toxicogenomics Database, MeSH C516694

Effects on cell and tissue processes:
- cruentaren A results in decreased proton-transporting ATPase activity, rotational mechanism, in Heart, Mitochondria (PMID 17624334)
